Curated chemical-gene interactions, Comparative Toxicogenomics Database
Organism: Homo sapiens

Interactions in context:
- the compound binds to and results in increased activity of ADRB1 protein (PMID 11907156)

Compound: Ro 363 (MeSH C018420)
